# Phosphatidylethanolamine Biosynthesis PE(11D5/11D3) (SMP0030331, PW031213)

Organism: Homo sapiens
Category: Metabolite Pathway / Metabolic

## Summary
Phosphatidylethanolamines (PE) are a class of phospholipids that incorporate a phosphoric acid headgroup into a diacylglycerol backbone. They are the second most abundant phospholipid in eukaryotic cell membranes, and contrary to phosphatidylcholine, it is concentrated with phosphatidylserine in the cell membrane's inner leaflet. In Homo sapiens, there exist two phosphatidylethanolamine biosynthesis pathways. In the visualization, all enzymes that are dark green in colour are membrane-localized. The first pathway synthesizes phosphatidylethanolamine from ethanolamine via the Kennedy pathway. First, the cytosol-localized enzyme choline/ethanolamine kinase catalyzes the conversion of choline into phosphocholine. Second, choline-phosphate cytidylyltransferase, localized to the endoplasmic reticulum membrane, catalyzes the conversion of phosphocholine to CDP-choline. Last, choline/ethanolaminephosphotransferase catalyzes phosphatidylcholine biosynthesis from CDP-choline. It requires either magnesium or manganese ions as cofactors. Phosphatidylethanolamine is also synthesized from phosphatidylserine at the mitochondrial inner membrane by phosphatidylserine decarboxylase. Phosphatidylserine, itself, is synthesized using a base-exchange reaction with phosphatidylcholine. This reaction is catalyzed by phosphatidylserine synthase which is located in the endoplasmic reticulum membrane.

## Reactions and transport
1. Ethanolamine + Adenosine triphosphate => Adenosine diphosphate + Hydrogen Ion + O-Phosphoethanolamine; catalysed by Choline kinase alpha (CHKA); EC 2.7.1.82
2. Cytidine triphosphate + O-Phosphoethanolamine => CDP-Ethanolamine + Pyrophosphate; catalysed by Ethanolamine-phosphate cytidylyltransferase (PCYT2); EC 2.7.7.14
3. CDP-Ethanolamine + DG(11D5/11D3/0:0) => Cytidine monophosphate + PE(11D5/11D3); catalysed by Choline/ethanolaminephosphotransferase 1 (CEPT1)
4. L-Serine + PC(11D5/11D3) => Choline + PS(11D5/11D3); catalysed by Phosphatidylserine synthase 1 (PTDSS1); EC 2.7.8.-
5. PS(11D5/11D3) => Carbon dioxide + PE(11D5/11D3); catalysed by Phosphatidylserine decarboxylase proenzyme (PISD)

## Linked pathways
Phosphatidylcholine Biosynthesis via PC(11D5/11D3)

## Proteins
Phosphatidylserine synthase 1 (PTDSS1, P48651); Phosphatidylserine decarboxylase proenzyme (PISD, Q9UG56); Ethanolamine-phosphate cytidylyltransferase (PCYT2, Q99447); Choline/ethanolaminephosphotransferase 1 (CEPT1, Q9Y6K0); Choline kinase alpha (CHKA, P35790)

## Metabolites
Adenosine diphosphate; Adenosine triphosphate; CDP-Ethanolamine; Carbon dioxide; Choline; Cytidine monophosphate; Cytidine triphosphate; DG(11D5/11D3/0:0); Ethanolamine; Hydrogen Ion; L-Serine; O-Phosphoethanolamine; PC(11D5/11D3); PE(11D5/11D3); PS(11D5/11D3); Pyrophosphate

## References
PMID 22791820, PMID 10893425, PMID 19915674, PMID 1618328, PMID 16554811, PMID 15489334, PMID 9083101, PMID 14702039